Organism: Homo sapiens

## Subunits
Homeobox expressed in ES cells 1 (HESX1, UniProt Q9UBX0). Required for the normal development of the forebrain, eyes and other anterior structures such as the olfactory placodes and pituitary gland. Possible transcriptional repressor. Binds to the palindromic PIII sequence, 5'-AGCTTGAGTCTAATTGAATTAACTGTAC-3'. HESX1 and PROP1 bind as heterodimers on this palindromic site, and, in vitro, HESX1 can antagonize PROP1 activation (By similarity).
Transducin-like enhancer protein 1 (TLE1, UniProt Q04724). Transcriptional corepressor that binds to a number of transcription factors. Inhibits NF-kappa-B-regulated gene expression. Inhibits the transcriptional activation mediated by FOXA2, and by CTNNB1 and TCF family members in Wnt signaling. The effects of full-length TLE family members may be modulated by association with dominant-negative AES. Unusual function as coactivator for ESRRG.

Enzyme or complex: HESX1-TLE1 complex